# D-threo-isocitrate(3-)
Type: small molecule
Organism: Homo sapiens
Identifier: CHEBI:15562

Curated causal relations that act on it:
1. ACO1 (Cytoplasmic aconitate hydratase) up-regulates the quantity of D-threo-isocitrate(3-) (small molecule) by chemical modification.
  Evidence (PMID 24068518; Homo sapiens): Citrate is converted to cis-aconitate. This is catalyzed by aconitase. Cis-aconitate is an intermediate and is further converted to isocitrate by aconitase. Aconitase is involved in both reactions. In which first dehydration and then rehydration occur and as a result final product isocitrate is obtained.
2. ACO2 (Aconitate hydratase, mitochondrial) up-regulates the quantity of D-threo-isocitrate(3-) (small molecule) by chemical modification.
  Evidence (PMID 24068518; Homo sapiens): Citrate is converted to cis-aconitate. This is catalyzed by aconitase. Cis-aconitate is an intermediate and is further converted to isocitrate by aconitase. Aconitase is involved in both reactions. In which first dehydration and then rehydration occur and as a result final product isocitrate is obtained.
3. citrate(3-) (small molecule) up-regulates the quantity of D-threo-isocitrate(3-) (small molecule) as its precursor.
  Evidence (PMID 24068518; Homo sapiens): Citrate is converted to cis-aconitate. This is catalyzed by aconitase. Cis-aconitate is an intermediate and is further converted to isocitrate by aconitase. Aconitase is involved in both reactions. In which first dehydration and then rehydration occur and as a result final product isocitrate is obtained.
4. iron-sulfur cluster (small molecule) up-regulates the quantity of D-threo-isocitrate(3-) (small molecule) as its precursor.
  Evidence (PMID 26083061): Mitochondrial aconitase and succinate dehydrogenase were among the earliest mammalian Fe-S proteins identified. The enzymatic activity of both proteins depends on the presence of intact Fe-S clusters
5. SLC25A1 (Tricarboxylate transport protein, mitochondrial) up-regulates the quantity of D-threo-isocitrate(3-) (small molecule) by relocalization.
  Evidence (PMID 29651165; Homo sapiens): SLC25A1, a mitochondrial carrier that promotes the flux of citrate/isocitrate across the mitochondria, in exchange for the entry of cytosolic malate
6. IDH1 (Isocitrate dehydrogenase [NADP] cytoplasmic) down-regulates the quantity of D-threo-isocitrate(3-) (small molecule).
  Evidence (PMID 26178471; Homo sapiens): Isocitrate dehydrogenases (IDH) convert isocitrate to alpha-ketoglutarate (α-KG)
7. IDH2 (Isocitrate dehydrogenase [NADP], mitochondrial) down-regulates the quantity of D-threo-isocitrate(3-) (small molecule).
  Evidence (PMID 26178471; Homo sapiens): Isocitrate dehydrogenases (IDH) convert isocitrate to alpha-ketoglutarate (α-KG)
8. IDH (complex: IDH3B, IDH3A, IDH3G) down-regulates the quantity of D-threo-isocitrate(3-) (small molecule) by chemical modification.
  Evidence (PMID 28139779; Homo sapiens): Human NAD-dependent isocitrate dehydrogenase existing as the α2βγ heterotetramer, catalyzes the decarboxylation of isocitrate into α-ketoglutarate in the Krebs cycle, and is allosterically regulated by citrate, ADP and ATP.